A logical model


Species
- PTEN: levels 0-1. PTEN = phosphatase and tensin homolog VARIABLE: PTEN protein expression level p53 induces transcription of the PTEN gene and elevates cellular levels of the PTEN protein, which in turn inhibits activation of Akt. PMID:12217521
- AKT: levels 0-1. AKT1 = v-akt murine thymoma viral oncogene homolog 1 AKT2 = v-akt murine thymoma viral oncogene homolog 2 AKT3 = v-akt murine thymoma viral oncogene homolog 3 VARIABLE: AKT (any isoform) phosphorylation level Grb2 recruits the docking protein Gab1, which is tyrosine phosphorylated by FGFR, leading to recruitment and activation of the PI3K-Akt cell survival pathway. EGF stimulates a cell survival pathway mediated by phosphoinositide 3-kinase (PI3K) and the protein kinase Akt by an indirect mechanism in which tyrosine phosphorylation of the docking protein Gab1 or ErbB3 by EGFR leads to recruitm
- PDPK1: levels 0-1. PDK1 = pyruvate dehydrogenase kinase, isozyme 1 VARIABLE: PDK1 activation level PDK1 is a PI3K target, leading to activation of p70 and subsequent cell growth. Signaling proteins with pleckstrin-homology (PH) domains accumulate at sites of PI3K activation by directly binding to PI(3,4,5)P3. Of particular interest are the protein serine-threonine kinases Akt and phosphoinositide-dependent kinase 1 (PDK1). Association with PI(3,4,5)P3 at the membrane brings these proteins into proximity and facilitates phosphorylation of Akt by PDK1. This phosphorylation stimulates the catalytic activity of Akt,
- p70: levels 0-2. RPS6KB1 = ribosomal protein S6 kinase, 70kDa, polypeptide 1 RPS6KB2 = ribosomal protein S6 kinase, 70kDa, polypeptide 2 VARIABLE: p70 (any isoform) phosphorylation level PDK1 is a PI3K target, leading to activation of p70 (through phosphorylation) and subsequent cell growth. PMID:12040186 p70 activation requires both ERK cascade and PI3K/AKT cascade, at least in some cell types. PMID:11940578, PMID:10601235, PMID:11431469
- ERK: levels 0-2. MAPK1 = mitogen-activated protein kinase 1 MAPK3 = mitogen-activated protein kinase 3 VARIABLE: ERK (any isoform) phosphorylation level Once activated, Raf family members are capable of initiating the phosphorylation cascade, whereby Raf activates MEK, and MEK in turn activates ERK. PMID:17496910 Spry is induced by activated ERK, through phosphorylation on Tyr55. PMID:15173823 Caspase 9 is efficiently phosphorylated on Thr125 by ERK in vitro, suggesting that it is targeted directly by ERK in vivo. This is one of the ways ERK plays its anti-apoptotic role. PMID:12792650 MSK1 and MSK2 are potent
- Proliferation: levels 0-2. Proliferation VARIABLE: proliferation enablement Proliferation is an output variable of the model. Modelling hypotheses: proliferation is supposed to be enabled when both MYC and p70 are activated, and p21 (CDK inhibitor) is inactive PDK1 is a PI3K target, leading to activation of p70 and subsequent cell growth. PMID:12040186 MYC contributes to E2F-induced cell cycle progression. PMID:11805123 Cell growth arrest is induced through cyclin-dependent kinase inhibitor p21 WAF1/CIP1. PMID:8614832
- MEK: levels 0-2. MAP2K1 = mitogen-activated protein kinase kinase 1 MAP2K2 = mitogen-activated protein kinase kinase 2 VARIABLE: MEK (any isoform) phosphorylation level Once activated, Raf family members are capable of initiating the phosphorylation cascade, whereby Raf activates MEK, and MEK in turn activates ERK. PMID:17496910 MEK is continuously dephosphorylated by PP2A (PPP2CA), whose activity is stimulated by p38: p38 activity increases the physical association between PP2A and MEK/ERK complex. AP-1 mediated gene expression inhibits ERK phosphorylation. PMID:18039929
- BRAF: levels 0-1. RAF1 = v-raf-1 murine leukemia viral oncogene homolog 1 BRAF = v-raf murine sarcoma viral oncogene homolog B1 ARAF = v-raf murine sarcoma 3611 viral oncogene homolog VARIABLE: RAF (any isoform) phosphorylation Once activated, Raf family members are capable of initiating the phosphorylation cascade, whereby Raf activates MEK, and MEK in turn activates ERK. PMID:17496910 PKCalpha directly phosphorylates and activates Raf-1. PMID:8321321 Activated Ras recruits cytoplasmic Raf (MAPKKK) for activation. There are three mammalian serine/threonine Raf kinases: A-Raf, B-Raf, and Raf-1 (also known as C-
- RAS: levels 0-1. HRAS = v-Ha-ras Harvey rat sarcoma viral oncogene homolog KRAS = v-Ki-ras2 Kirsten rat sarcoma viral oncogene homolog NRAS = neuroblastoma RAS viral (v-ras) oncogene homolog VARIABLE: RAS (any isoform) phosphorylation level Grb2 molecules recruit the nucleotide exchange factor SOS, leading to the activation of the Ras-MAPK signaling cascade. Most of the signals activating the ERK pathway are initiated through receptor-mediated activation of the small G-protein, Ras. Ras is a membrane-bound protein activated through the exchange of bound GDP to GTP. The process of activating Ras thereby require
- SOS: levels 0-1. SOS1 = son of sevenless homolog 1 (Drosophila) SOS2 = son of sevenless homolog 2 (Drosophila) VARIABLE: SOS (any isoform) recruitment by GRB2 Sos is recruited from the cytosol to the plasma membrane as a result of its constitutive interaction with Grb2. It is in an autoinhibited state. PMID:17496910 The signaling pathways activated by FGFRs substantially overlap with those activated by EGFRs. Grb2 molecules bound to FRS2 recruit the nucleotide exchange factor SOS, leading to the activation of the Ras-MAPK signaling cascade. The process of activating Ras requires the recruitment of proteins res
- GRB2: levels 0-1. GRB2 = growth factor receptor-bound protein 2 VARIABLE: GRB2 recruitment by activated RTKs Grb2 is an adaptor protein, normally present in cytosol. It is recruited to the plasma membrane by activated RTKs. Sos is recruited from the cytosol to the plasma membrane as a result of its constitutive interaction with Grb2. It is in an autoinhibited state. PMID:17496910 The signaling pathways activated by FGFRs substantially overlap with those activated by EGFRs. Grb2 molecules recruit the nucleotide exchange factor SOS, leading to the activation of the Ras-MAPK signaling cascade. Grb2 recruits the do
- SPRY: levels 0-1. SPRY2 = sprouty homolog 2 (Drosophila) VARIABLE: SPRY2 phosphorylation level Spry is induced by activated ERK, through phosphorylation on Tyr55. It positively regulates EGFR signalling by sequestering Cbl, whereas it negatively regulates FGFR signalling by sequestering Grb2 from FSR2. PMID:15173823
- PI3K: levels 0-1. PIK3CA = phosphoinositide-3-kinase, catalytic, alpha polypeptide VARIABLE: PI3K activation level Grb2 recruits the docking protein Gab1, which is tyrosine phosphorylated by FGFR, leading to recruitment and activation of the PI3K-Akt cell survival pathway. EGF stimulates a cell survival pathway mediated by phosphoinositide 3-kinase (PI3K) and the protein kinase Akt by an indirect mechanism in which tyrosine phosphorylation of the docking protein Gab1 or ErbB3 by EGFR leads to recruitment and activation of PI3K. PMID:15567848 Recruitment and activation of PI 3-kinase by Gab1 results in a positiv
- GAB1: levels 0-1. GAB1 = GRB2-associated binding protein 1 VARIABLE: GAB1 phosphorylation level Grb2 recruits the docking protein Gab1, which is tyrosine phosphorylated by EGFR or FGFR, leading to recruitment and activation of the PI3K-Akt cell survival pathway. PMID:15567848 Recruitment of PI 3-kinase by Gab1 results in a positive-feedback loop mediated by binding of the PH domain of Gab1 to the product of PI3-kinase activation, phosphatidylinositol-3,4,5-triphosphate. PMID:15199124
- EGF: levels 0-1; fixed. Model input VARIABLE: any stimulus able to induce EGFR activation
- EGFR: levels 0-1. EGFR = epidermal growth factor receptor VARIABLE: EGFR activation level The ubiquitin ligase Cbl interacts with EGFR directly and indirectly through Grb2, promoting ubiquitination and degradation of EGFR PMID:15567848 Spry is induced by activated ERK. It positively regulates EGFR signalling by sequestering Cbl (positive feedback in the model, from Spry to EGFR), whereas it negatively regulates FGFR signalling by sequestering Grb2 from FSR2 (negative feedback in the model, from Spry to FSR2). PMID:15173823 PKC may cause phosphorylation of EGFR, leading to a decrease in its activity. PMID:632147
- HGF: levels 0-1; fixed
- MET: levels 0-1
- CRAF: levels 0-1
- FGF: levels 0-1; fixed. Model input VARIABLE: any stimulus able to induce FGFR3 activation
- FGFR2: levels 0-1. FGFR3 = fibroblast growth factor receptor 3 VARIABLE: FGFR3 activation level Grb2, bound to Cbl, does not interact directly with FGFR but, rather, binds to tyrosine-phosphorylated FRS2, promoting ubiquitination and degradation of FRS2 and FGFR PMID:15567848 FGF stimulation leads to phosphorylation of Shp2 on a tyrosine residue that forms a complex with an additional molecule of Grb2. Grb2/Sos complexes are thus recruited directly and indirectly via Shp2 upon tyrosine phosphorylation of FRS2a in response to growth factor stimulation. PMID:11447289 Binding of FGF to FGFR leads to tyrosine phosph
- FRS2: levels 0-1. FRS2 = fibroblast growth factor receptor substrate 2 VARIABLE: FRS2 phosphorylation level FGF stimulation leads to phosphorylation of Shp2 on a tyrosine residue that forms a complex with an additional molecule of Grb2. Grb2/Sos complexes are thus recruited directly and indirectly via Shp2 upon tyrosine phosphorylation of FRS2a in response to growth factor stimulation. PMID:11447289 Spry is induced by activated ERK. It positively regulates EGFR signalling by sequestering Cbl (positive feedback in the model, from Spry to EGFR), whereas it negatively regulates FGFR signalling by sequestering Grb2
- TSC2: levels 0-1
- mTOR: levels 0-1
- RHEB: levels 0-1
- SOX10: levels 0-1; fixed
- FOXD3: levels 0-1
- ERBB3: levels 0-1
- ERBB2: levels 0-1
- ATM: levels 0-1; fixed
- p53: levels 0-1
- p21: levels 0-1
- MDM2: levels 0-1

Logical rules
- PTEN: level 1 if p53 = 1; otherwise 0
   inputs: p53 (activates)
- AKT: level 1 if PDPK1 = 1; otherwise 0
   inputs: PDPK1 (activates)
- PDPK1: level 1 if PI3K = 1; otherwise 0
   inputs: PI3K (activates)
- p70: level 1 if PDPK1 = 0 and mTOR = 1 or PDPK1 = 1 and mTOR = 0; level 2 if PDPK1 = 1 and mTOR = 1; otherwise 0
   inputs: PDPK1 (activates), mTOR (activates)
- ERK: level 1 if MEK = 1; level 2 if MEK = 2; otherwise 0
   inputs: MEK (activates)
- Proliferation: level 1 if p70 = 0 and ERK = 2 and p21 = 0 or p70 = 1 and ERK >= 1 and p21 = 0; level 2 if p70 = 2 and ERK >= 1 and p21 = 0; otherwise 0
   inputs: p70 (activates), ERK (activates), p21 (inhibits)
- MEK: level 1 if BRAF = 0 and CRAF = 1; level 2 if BRAF = 1; otherwise 0
   inputs: BRAF (activates), CRAF (activates)
- BRAF: level 1 if AKT = 0 and RAS = 1; otherwise 0
   inputs: AKT (inhibits), RAS (activates)
- RAS: level 1 if SOS = 1; otherwise 0
   inputs: SOS (activates)
- SOS: level 1 if GRB2 = 1 and SPRY = 0; otherwise 0
   inputs: GRB2 (activates), SPRY (inhibits)
- GRB2: level 1 if SPRY = 0 and EGFR = 0 and MET = 0 and FRS2 = 0 and ERBB3 = 1 or SPRY = 0 and EGFR = 0 and MET = 0 and FRS2 = 1 or SPRY = 0 and EGFR = 0 and MET = 1 or SPRY = 0 and EGFR = 1; otherwise 0
   inputs: SPRY (inhibits), EGFR (activates), MET (activates), FRS2 (activates), ERBB3 (activates)
- SPRY: level 1 if ERK >= 1; otherwise 0
   inputs: ERK (activates)
- PI3K: level 1 if PTEN = 0 and RAS = 0 and GAB1 = 0 and ERBB3 = 1 or PTEN = 0 and RAS = 0 and GAB1 = 1 or PTEN = 0 and RAS = 1 and SOS = 0 and GAB1 = 0 and ERBB3 = 1 or PTEN = 0 and RAS = 1 and SOS = 0 and GAB1 = 1 or PTEN = 0 and RAS = 1 and SOS = 1; otherwise 0
   inputs: PTEN (inhibits), RAS (activates), SOS (activates), GAB1 (activates), ERBB3 (activates)
- GAB1: level 1 if ERK = 0 and GRB2 = 0 and MET = 1 or ERK = 0 and GRB2 = 1 and EGFR = 0 and MET = 1 or ERK = 0 and GRB2 = 1 and EGFR = 1 or ERK >= 1 and MET = 1; otherwise 0
   inputs: ERK (inhibits), GRB2 (activates), EGFR (activates), MET (activates)
- EGFR: level 1 if ERK = 0 and EGF = 1 and FOXD3 = 0; otherwise 0
   inputs: ERK (inhibits), EGF (activates), FOXD3 (inhibits)
- MET: level 1 if HGF = 1; otherwise 0
   inputs: HGF (activates)
- CRAF: level 1 if RAS = 1; otherwise 0
   inputs: RAS (activates)
- FGFR2: level 1 if FGF = 1; otherwise 0
   inputs: FGF (activates)
- FRS2: level 1 if FGFR2 = 1; otherwise 0
   inputs: FGFR2 (activates)
- TSC2: level 1 if AKT = 0; otherwise 0
   inputs: AKT (inhibits)
- mTOR: level 1 if RHEB = 1; otherwise 0
   inputs: RHEB (activates)
- RHEB: level 1 if TSC2 = 0; otherwise 0
   inputs: TSC2 (inhibits)
- FOXD3: level 1 if ERK = 0 and SOX10 = 1; otherwise 0
   inputs: ERK (inhibits), SOX10 (activates)
- ERBB3: level 1 if FOXD3 = 1; otherwise 0
   inputs: FOXD3 (activates)
- ERBB2: level 1 if EGFR = 1; otherwise 0
   inputs: EGFR (activates)
- p53: level 1 if ATM = 1 and MDM2 = 0; otherwise 0
   inputs: ATM (activates), MDM2 (inhibits)
- p21: level 1 if AKT = 0 and p53 = 1; otherwise 0
   inputs: AKT (inhibits), p53 (activates)
- MDM2: level 1 if AKT = 1 and ATM = 0 and p53 = 1; otherwise 0
   inputs: AKT (activates), ATM (inhibits), p53 (activates)

This is source.multivalued (SBML model, repository sybila/biodivine-boolean-models).